Organism: Pseudomonas paraeruginosa (strain DSM 24068 / PA7) (Pseudomonas aeruginosa (strain PA7))

Sub-pathway: L-valine from pyruvate
Step 2 of 4: Ketol-acid reductoisomerase (NADP(+)), gene ilvC (PSPA7_5408), UniProt A6VCE7, EC 1.1.1.86
  (2R)-2,3-dihydroxy-3-methylbutanoate + NADP(+) = (2S)-2-acetolactate + NADPH + H(+) [RHEA:22068]
  (2R,3R)-2,3-dihydroxy-3-methylpentanoate + NADP(+) = (S)-2-ethyl-2-hydroxy-3-oxobutanoate + NADPH + H(+) [RHEA:13493]
  Cofactors: Mg(2+)
  Evidence for the pathway: by sequence model
Step 3 of 4: Dihydroxy-acid dehydratase, gene ilvD (PSPA7_0446), UniProt A6UYF6, EC 4.2.1.9
  (2R)-2,3-dihydroxy-3-methylbutanoate => 3-methyl-2-oxobutanoate + H2O [RHEA:24809]
  (2R,3R)-2,3-dihydroxy-3-methylpentanoate => (S)-3-methyl-2-oxopentanoate + H2O [RHEA:27694]
  Cofactors: [2Fe-2S] cluster, Mg(2+)
  Evidence for the pathway: by sequence model

Pathway: L-valine biosynthesis (amino-acid biosynthesis) in Pseudomonas paraeruginosa (strain DSM 24068 / PA7) (Pseudomonas aeruginosa (strain PA7)).
